MNXR164277: reaction in the MetaNetX namespace

Reaction: a [corrinoid adenosyltransferase] + Vitamin B12r = cob(II)alamin-[corrinoid adenosyltranferase]
Not balanced or not checked.

The same reaction in each source database:
- MetaCyc RXN-19340: cob(II)alamin + a [corrinoid adenosyltransferase] => cob(II)alamin-[corrinoid adenosyltranferase]
